Genes encoding the enzymes for the Entner-Doudoroff (E-D) metabolic pathway are up-regulated during growth in urine and media with urea
Characterization of the Entner-Douderoff Pathway in Pseudomonas aeruginosa Catheter-associated Urinary Tract Infections. Nour El Husseini, et al. bioRxiv. 2023 Nov 14;NA(NA). PMC10680737, F1

Genes encoding the enzymes for the Entner-Doudoroff (E-D) metabolic pathway are up-regulated during growth in urine and media with urea. Structures of the chemical intermediates of the E-D pathway are shown with names below the structure. The function of each enzyme is indicated above the arrow in green. The increased expression of each gene is indicated in parenthesis under the enzyme name in green as determined from Cole et al (8). Zwf oxidizes glucose-6-phosphate by reducing NADP+ to NADPH and H+ (indicated in red text)

Candidate Homo sapiens genes, from OCR of the figure and alias matching: OFCC1, GCK, MAP4K3, SDHD, BGN, GPI, PGPEP1, UBR5, DECR1, EDA, RASA1, RGS6
